Organism: Homo sapiens

Ligands in cell-cell communication lists:
Allopregnanolone: listed by MEBOCOST, MetaLinksDB; metabolite receptor; metabolite inhibition
Tetrahydrodeoxycorticosterone: listed by MEBOCOST, MetaLinksDB; metabolite receptor; metabolite inhibition
gamma-Aminobutyric acid: listed by MEBOCOST, MetaLinksDB; metabolite receptor; metabolite activation; score 972; PMID 33594062
Diazepam: listed by MetaLinksDB; metabolite activation; score 748
Ethanol: listed by MetaLinksDB; metabolite inhibition; score 926
GABA (made or released through GAD1+GAD2+SLC32A1): listed by NeuronChatDB; Neurotransmitter
NPTN (Neuroplastin): listed by NicheNet v1; predicted
Zinc: listed by MEBOCOST; metabolite receptor

Receptor: GABRA4
Protein name: Gamma-aminobutyric acid receptor subunit alpha-4